SPINK5 (Homo sapiens): relations recorded in Comparative Toxicogenomics Database
Pathway Commons computed the links between genes from records about chemicals. Many just mean that two genes share a chemical or a treatment in the cited papers.

SPINK5 has its state changed by CXCL8 [PMID 25435355, 28238931]; HSPA1A [PMID 25435355, 31730894].
SPINK5 is affected by 17beta-estradiol [PMID 20660070, 31614463]; 8-Br-cAMP [PMID 22079614]; aflatoxin B1 [PMID 22100608]; all-trans-retinoic acid [PMID 16249480]; benzo[a]pyrene [PMID 19770486, 25435355, 27901495, 32234424]; bis(2-ethylhexyl) phthalate [PMID 31163220]; paracetamol [PMID 29067470, 33387578]; progesterone [PMID 20660070]; silicon dioxide [PMID 23806026]; trichostatin A [PMID 24935251]; valproic acid [PMID 23179753, 25979313, 28001369].